Reaction: Undecaprenyl-diphosphate-galactose-rhamnose-mannose-abequose (MNXM1094367) + Undecaprenyl-diphosphate-O-antigene-5x (MNXM148551) = undecaprenyl diphosphate (MNXM1364680) + Undecaprenyl-diphosphate-O-antigene-6x (MNXM148552)
Not balanced or not checked.
Compounds:
- Undecaprenyl-diphosphate-galactose-rhamnose-mannose-abequose (MNXM1094367; biggM:udcdpgalrmnmanabe)
- Undecaprenyl-diphosphate-O-antigene-5x (MNXM148551; biggM:udcdp5Oag)
- undecaprenyl diphosphate (MNXM1364680; chebi:53042), C55H92O7P2, charge 0, SMILES CC(C)=CCCC(C)=CCCC(C)=CCCC(C)=CCCC(C)=CCCC(C)=CCCC(C)=CCCC(C)=CCCC(C)=CCCC(C)=CCCC(C)=CCOP(=O)(O)OP(=O)(O)O
- Undecaprenyl-diphosphate-O-antigene-6x (MNXM148552; biggM:udcdp6Oag)

The same reaction in each source database:
- BiGG: H+ + Undecaprenyl diphosphate + Undecaprenyl-diphosphate-O-antigene-6x = Undecaprenyl-diphosphate-galactose-rhamnose-mannose-abequose + Undecaprenyl-diphosphate-O-antigene-5x

Names: O antigen polymerase 5 periplasm

Source identifiers: BiGG OAP5pp
MetaNetX MNXR102127
